SynGO synapse annotation of Csmd2
GO-CAM causal activity model. Organism: Mus musculus.
Rationale: "We used in utero electroporation to introduce expression plasmids into progenitors of excitatory neurons in the cortex (Fig. 5A). We electroporated a myr-tdTomato construct together with an expression plasmid for a GFP-tagged intrabody targeting endogenous PSD-95 (iGFP-PSD-95; Gross et al., 2013), allowing us to visualize dendritic spines and PSDs of excitatory neurons in the mature cortex (Fig. 5A). When combined with Csmd2 immunohistochemistry, we readily found Csmd2 puncta co-localized with PSD-95 at the ends of dendritic spines (Fig. 5B, white arrows). Interestingly, not all PSD-95+ spines displayed detectable Csmd2 signal (Fig. 5B, green arrowheads), indicating some heterogeneity in the presence or levels of Csmd2 at spines." Figure 7, 8: Csmd2 is found in synaptosomal and postsynaptic biochemical fractions and interacts with synaptic scaffold proteins. Based on the known transmembrane topology of this protein, "integral component of ... membrane" term was selected.. Experimental description: Result section, description of localization in Figure 5: "To begin to test this hypothesis, we used several complementary methods to determine if Csmd2 is localized to synapses in the mouse forebrain."

Annotated activities:
1. activity of Csmd2 [cell fractionation, cell-based assay, confocal microscopy, immunodetection assay, qualitative western immunoblotting: PMID 31068362]
   occurs in: postsynaptic density membrane (part of forebrain) [PMID 31068362]

Gene products: Csmd2